MNXR162796: Succinate dehydrogenase dehydrogenase (menaquinone 8 as acceptor)

Reaction: FADH2 (MNXM1105762) + menaquinol-7 (MNXM12233) + fumarate (MNXM737340) = menaquinone-7 (MNXM12236) + FAD (MNXM1364149) + succinate (MNXM25)
Not balanced or not checked.

The same reaction in each source database:
- BiGG SUCD2 (Succinate dehydrogenase dehydrogenase (menaquinone 8 as acceptor)): Flavin adenine dinucleotide reduced + Fumarate + Menaquinol 7 C46H66O2 = Flavin adenine dinucleotide oxidized + 2 H+ + Succinate + Menaquinone 7 C46H64O2
